A KEGG ortholog group

Pathways
* Two-component system (map02020)
* Biofilm formation - Pseudomonas aeruginosa (map02025)
* Flagellar assembly (map02040)
* Biofilm formation - Vibrio cholerae (map05111)

Functional classification
* KEGG Orthology (KO) > Brite Hierarchies > Protein families: genetic information processing > Transcription factors
* KEGG Orthology (KO) > Brite Hierarchies > Protein families: signaling and cellular processes > Bacterial motility proteins
* Transcription factors > Prokaryotic type > Helix-turn-helix > Other families
* Bacterial motility proteins > Flagellar system > Flagellar assembly proteins > Others

The ortholog described above: sigma-54 dependent transcriptional regulator, flagellar regulatory protein
KEGG ortholog K10941
Symbol: flrA, fleQ, flaK

Genes in model organisms
* Pseudomonas aeruginosa PAO1: fleQ

Cross-references
* COG: COG2204

References
* Wilhelms M et al. Transcriptional hierarchy of Aeromonas hydrophila polar-flagellum genes. J Bacteriol 193:5179-90 (2011) doi:10.1128/JB.05355-11
* Baraquet C et al. The FleQ protein from Pseudomonas aeruginosa functions as both a repressor and an activator to control gene expression from the pel operon promoter in response to c-di-GMP. Nucleic Acids Res 40:7207-18 (2012) doi:10.1093/nar/gks384
